Organism: Homo sapiens

Ligands in cell-cell communication lists:
- FN1 (Fibronectin): listed by Baccin 2019 (via LIANA), CellChatDB (via LIANA), CellChatDB v2, CellPhoneDB (via LIANA), Cellinker (via LIANA), LIANA consensus, OmniPath ligrecextra; FN1 signalling; ecm-receptor; KEGG: hsa04512; stimulation; PMID 7559467, 33731188, 15721307, 7626807, 16988024
- VTN (Vitronectin): listed by Baccin 2019 (via LIANA), CellChatDB (via LIANA), CellChatDB v2, Cellinker (via LIANA), ICELLNET v2, LIANA consensus, OmniPath ligrecextra; VTN signalling; ecm-receptor; KEGG: hsa04512; Cell adhesion; stimulation; PMID 7559467, 16988024
- SPP1 (Osteopontin): listed by Baccin 2019 (via LIANA), CellChatDB (via LIANA), CellChatDB v2, Cellinker (via LIANA), ICELLNET (via LIANA), LIANA consensus; SPP1 signalling; secreted signaling; PMID 21907263
- TNC (Tenascin): listed by Baccin 2019 (via LIANA), CellChatDB (via LIANA), CellChatDB v2, CellPhoneDB (via LIANA), LIANA consensus, OmniPath ligrecextra; TENASCIN signalling; ecm-receptor; KEGG: hsa04512; stimulation; PMID 16988024, 7559467
- TNN (Tenascin-N): listed by CellChatDB (via LIANA), CellChatDB v2, LIANA consensus, OmniPath ligrecextra; TENASCIN signalling; ecm-receptor; KEGG: hsa04512
- TNR (Tenascin-R): listed by CellChatDB (via LIANA), CellChatDB v2, LIANA consensus, OmniPath ligrecextra; TENASCIN signalling; ecm-receptor; KEGG: hsa04512
- TNXB (Tenascin-X): listed by CellChatDB (via LIANA), CellChatDB v2, LIANA consensus, OmniPath ligrecextra; TENASCIN signalling; ecm-receptor; KEGG: hsa04512
- FRAS1+FREM1+NPNT: listed by CellChatDB (via LIANA), LIANA consensus, OmniPath ligrecextra
- FRAS1+FREM2+NPNT: listed by CellChatDB (via LIANA), LIANA consensus, OmniPath ligrecextra
- NPNT (Nephronectin): listed by Baccin 2019 (via LIANA)
- NPNT+FRAS1+FREM1: listed by CellChatDB v2; NPNT signalling; ecm-receptor; KEGG: hsa04512
- NPNT+FRAS1+FREM2: listed by CellChatDB v2; NPNT signalling; ecm-receptor; KEGG: hsa04512

Receptor: ITGA8+ITGB1